Kinetic measurements of one enzymatic reaction
Eubacterium barkeri: 2-hydroxymethylglutarate dehydrogenase (EC 1.1.1.291).
  forward direction; recombinant; pH 9.5; Vmax 0.048 s^-1, Km(L-Glycerate) 0.05 M, concentration(unknown compound) 0.035 mg/ml, kcat/Km(L-Glycerate) 1 M^-1 s^-1, concentration(NAD+) 0.005 M

Reaction: NAD+ + L-Glycerate <-> NADH + H+ + 3-Hydroxypyruvate (SABIO-RK)